Organism: Mammalia
Source: CORUM 5.0

Subunits:
1. AKAP13
2. Rxrb

Complex: AKAP13-Rxrb complex